DUMP biosynthesis in Clavibacter sepedonicus (Clavibacter michiganensis subsp. sepedonicus)

Class: Pyrimidine metabolism

Sub-pathway: dUMP from dCTP
Step 1 of 1: dCTP deaminase, dUMP-forming, gene dcd (CMS3030), UniProt B0RD07, EC 3.5.4.30
  dCTP + 2 H2O = dUMP + NH4(+) + diphosphate [RHEA:19205]
  Function: Bifunctional enzyme that catalyzes both the deamination of dCTP to dUTP and the hydrolysis of dUTP to dUMP without releasing the toxic dUTP intermediate.
  Evidence for the pathway: by sequence model
